MNXR170893: reaction in the MetaNetX namespace

Reaction: GMP + H(+) + lactate = N(2)-(1-hydroxy-2-oxopropyl)-GMP + H2O
Mass and charge balanced.

The same reaction in each source database:
- Rhea 57268: N(2)-(1-hydroxy-2-oxopropyl)-GMP + H2O = lactate + GMP + H(+)
